BEND2 (BEN domain containing 2)
Signalling relations curated in SPIKE. Organism: Homo sapiens.

Interacts with: ATXN1 (Y2H) [PMID 16713569, 17145710]